Xylan degradation in Thermomyces lanuginosus (Thermophilic fungus) (Humicola lanuginosa)

Class: Glycan degradation

Member: Endo-1,4-beta-xylanase, gene XYNA, UniProt O43097, EC 3.2.1.8
  Endohydrolysis of (1->4)-beta-D-xylosidic linkages in xylans.
